Possible Homo sapiens genes, matched automatically to the figure's text: HIF1A, SETD2, ARNT, MAPK11, KCNA2, MAPKAPK2

Caption: Dual role of p38 activation during preconditioning and ischemia–reperfusion injury. Activation of p38β during preconditioning triggers pro-survival signaling pathways, whereas decreased p38α activation during the ischemic episode leads to cardioprotection. On the other hand, ROS-induced p38α activation during the ischemic insult triggers HIF1-α stabilization; increases (↑) fibrosis, arrhythmias, and inflammation; and disrupts mitochondrial homeostasis. SB203580 administration during preconditioning increases myocardial injury, whereas administration during ischemia–reperfusion improves cardiac outcome. Indirect p38 downregulators, such as gamboge, statins, and antioxidants, seem to have beneficial effects when administered during or after the ischemia. Further research is needed to determine the precise reciprocity of ROS–p38 regulation. ↑ increase.
Paper: p38 MAPK Pathway in the Heart: New Insights in Health and Disease. Rafael Romero-Becerra, et al. Int J Mol Sci. 2020 Oct;21(19):7412. PMC7582802, F2
Pathway figure: Dual role of p38 activation during preconditioning and ischemia–reperfusion injury
